Type: small molecule
Organism: Homo sapiens

Targets:
- [this small molecule] up-regulates the quantity of 2'-deoxycytosine 5'-monophosphate(2-) (small molecule) as its precursor. PMID 20637175, PMID 25215937
- [this small molecule] up-regulates the quantity of 2'-deoxyuridine (small molecule) as its precursor. PMID 24183806

Regulator: 2'-deoxycytidine
Identifier: CHEBI:15698